Organism: Alteromonas mediterranea (strain DSM 17117 / CIP 110805 / LMG 28347 / Deep ecotype)

Sub-pathway: AMP from ADP
Step 1 of 1: Adenylate kinase, gene adk (MADE_1013250), UniProt B4RU55, EC 2.7.4.3
  AMP + ATP = 2 ADP [RHEA:12973]
  Location: Cytoplasm
  Evidence for the pathway: by sequence model

Pathway: AMP biosynthesis via salvage pathway (purine metabolism) in Alteromonas mediterranea (strain DSM 17117 / CIP 110805 / LMG 28347 / Deep ecotype).
